MNXR154329: Acyl-CoA dehydrogenase (12:1(5Z))

Reaction: (2E,5Z)-dodecadienoyl-CoA + FADH2 = (5Z)-dodecenoyl-CoA + FAD
Not balanced or not checked.
Compounds:
- (2E,5Z)-dodecadienoyl-CoA (MNXM1092811; biggM:dd25coa)
- FADH2 (MNXM1105762; chebi:58307), C27H33N9O15P2, charge -2, SMILES CC1=CC2=C(C=C1C)N(C[C@H](O)[C@H](O)[C@H](O)COP(=O)([O-])OP(=O)([O-])OC[C@H]1O[C@@H](N3C=NC4=C3N=CN=C4N)[C@H](O)[C@@H]1O)C1=C(N2)C(=O)NC(=O)N1
- (5Z)-dodecenoyl-CoA (MNXM1092820; biggM:dd5coa)
- FAD (MNXM1364149; chebi:57692), C27H33N9O15P2, charge 0, SMILES CC1=CC2=C(C=C1C)N(C[C@H](O)[C@H](O)[C@H](O)COP(=O)(O)OP(=O)(O)OC[C@H]1O[C@@H](N3C=NC4=C3N=CN=C4N)[C@H](O)[C@@H]1O)C1=NC(=O)NC(=O)C1=N2

The same reaction in each source database:
- BiGG ACOADH121_5Z_m (Acyl-CoA dehydrogenase (12:1(5Z))): Flavin adenine dinucleotide reduced + (2E,5Z)-dodecadienoyl-CoA = Flavin adenine dinucleotide oxidized + (5Z)-dodecenoyl-CoA
